sRNA antisense regulator of SymE protein
KEGG ortholog K18524
Symbol: symR

Functional classification:
- KEGG Orthology (KO) > Brite Hierarchies > Protein families: signaling and cellular processes > Prokaryotic defense system
- KEGG Orthology (KO) > Brite Hierarchies > RNA family > Non-coding RNAs
- Prokaryotic defense system > Toxin-antitoxin system (TA system) > Type I TA system > SymE-SymR
- Non-coding RNAs > Other RNA > Antisense regulators

Genes in model organisms:
- Escherichia coli K-12 MG1655: symR

References:
- Kawano M et al. An antisense RNA controls synthesis of an SOS-induced toxin evolved from an antitoxin. Mol Microbiol 64:738-54 (2007) doi:10.1111/j.1365-2958.2007.05688.x
